ModelSEED biochemistry: transport reactions without an EC number (part 17 of 32)

5116 reactions.

D-Altrose [outside] <=> D-Altrose [inside]
  TRANS-RXNAVI-26433.ce.brachyexp.ALTROSE_ALTROSE, rxn29373
D-Apiose [outside] <=> D-Apiose [inside]
  TRANS-RXNAVI-26433.ce.brachyexp.APIOSE_APIOSE, rxn29374
alpha-L-arabinopyranose [outside] <=> alpha-L-arabinopyranose [inside]
  TRANS-RXNAVI-26433.ce.brachyexp.ARABINOSE_ARABINOSE, rxn29375
beta-L-arabinopyranose [outside] <=> beta-L-arabinopyranose [inside]
  TRANS-RXNAVI-26433.ce.brachyexp.BETA-L-ARABINOSE_BETA-L-ARABINOSE, rxn29376
beta-Cellobiose [outside] <=> beta-Cellobiose [inside]
  TRANS-RXNAVI-26433.ce.brachyexp.CELLOBIOSE_CELLOBIOSE, rxn29377
Cellotriose [outside] <=> Cellotriose [inside]
  TRANS-RXNAVI-26433.ce.brachyexp.CELLOTRIOSE_CELLOTRIOSE, rxn29378
Kanosamine [outside] <=> Kanosamine [inside]
  TRANS-RXNAVI-26433.ce.brachyexp.CPD-10224_CPD-10224, rxn29379
xylogalacturonan [outside] <=> xylogalacturonan [inside]
  TRANS-RXNAVI-26433.ce.brachyexp.CPD-10235_CPD-10235, rxn29380
(1,6)-beta-galactobiose [outside] <=> (1,6)-beta-galactobiose [inside]
  TRANS-RXNAVI-26433.ce.brachyexp.CPD-10299_CPD-10299, rxn29381
trigalacturonate [outside] <=> trigalacturonate [inside]
  TRANS-RXNAVI-26433.ce.brachyexp.CPD-10309_CPD-10309, rxn29382
UDP-2,3-diacetamido-2,3-dideoxy-alpha-D-glucuronate [outside] <=> UDP-2,3-diacetamido-2,3-dideoxy-alpha-D-glucuronate [inside]
  TRANS-RXNAVI-26433.ce.brachyexp.CPD-10313_CPD-10313, rxn29383
UDP-2,3-diacetamido-2,3-dideoxy-alpha-D-mannuronate [outside] <=> UDP-2,3-diacetamido-2,3-dideoxy-alpha-D-mannuronate [inside]
  TRANS-RXNAVI-26433.ce.brachyexp.CPD-10314_CPD-10314, rxn29384
alpha-L-fucopyranose [outside] <=> alpha-L-fucopyranose [inside]
  TRANS-RXNAVI-26433.ce.brachyexp.CPD-10329_CPD-10329, rxn29385
alpha-D-Aldosyl beta-D-fructoside [outside] <=> alpha-D-Aldosyl beta-D-fructoside [inside]
  TRANS-RXNAVI-26433.ce.brachyexp.CPD-10463_CPD-10463, rxn29386
Quinovose [outside] <=> Quinovose [inside]
  TRANS-RXNAVI-26433.ce.brachyexp.CPD-10543_CPD-10543, rxn29387
alpha-D-Gal-(1->3)-alpha-D-Gal-(1->2)-beta-D-Fru [outside] <=> alpha-D-Gal-(1->3)-alpha-D-Gal-(1->2)-beta-D-Fru [inside]
  TRANS-RXNAVI-26433.ce.brachyexp.CPD-10682_CPD-10682, rxn29388
Mannosylfructose 6-phosphate [outside] <=> Mannosylfructose 6-phosphate [inside]
  TRANS-RXNAVI-26433.ce.brachyexp.CPD-10683_CPD-10683, rxn29389
Mannosylfructose [outside] <=> Mannosylfructose [inside]
  TRANS-RXNAVI-26433.ce.brachyexp.CPD-10684_CPD-10684, rxn29390
alpha-D-fructofuranose [outside] <=> alpha-D-fructofuranose [inside]
  TRANS-RXNAVI-26433.ce.brachyexp.CPD-10723_CPD-10723, rxn29391
Fructose(pyranose) [outside] <=> Fructose(pyranose) [inside]
  TRANS-RXNAVI-26433.ce.brachyexp.CPD-10725_CPD-10725, rxn29392
beta-D-fructopyranose [outside] <=> beta-D-fructopyranose [inside]
  TRANS-RXNAVI-26433.ce.brachyexp.CPD-10726_CPD-10726, rxn29393
alpha-L-fructopyranose [outside] <=> alpha-L-fructopyranose [inside]
  TRANS-RXNAVI-26433.ce.brachyexp.CPD-10727_CPD-10727, rxn29394
beta-L-fructopyranose [outside] <=> beta-L-fructopyranose [inside]
  TRANS-RXNAVI-26433.ce.brachyexp.CPD-10728_CPD-10728, rxn29395
alpha-L-fructofuranose [outside] <=> alpha-L-fructofuranose [inside]
  TRANS-RXNAVI-26433.ce.brachyexp.CPD-10729_CPD-10729, rxn29396
beta-L-fructofuranose [outside] <=> beta-L-fructofuranose [inside]
  TRANS-RXNAVI-26433.ce.brachyexp.CPD-10730_CPD-10730, rxn29397
Neuraminic acid [outside] <=> Neuraminic acid [inside]
  TRANS-RXNAVI-26433.ce.brachyexp.CPD-10760_CPD-10760, rxn29398
beta-D-Galactosyl-(1->4)-L-rhamnose [outside] <=> beta-D-Galactosyl-(1->4)-L-rhamnose [inside]
  TRANS-RXNAVI-26433.ce.brachyexp.CPD-11607_CPD-11607, rxn29399
beta-L-mannose [outside] <=> beta-L-mannose [inside]
  TRANS-RXNAVI-26433.ce.brachyexp.CPD-11611_CPD-11611, rxn29400
alpha-L-mannose [outside] <=> alpha-L-mannose [inside]
  TRANS-RXNAVI-26433.ce.brachyexp.CPD-11613_CPD-11613, rxn29401
Brachiose [outside] <=> Brachiose [inside]
  TRANS-RXNAVI-26433.ce.brachyexp.CPD-1243_CPD-1243, rxn29402
maltose-6-phosphate [outside] <=> maltose-6-phosphate [inside]
  TRANS-RXNAVI-26433.ce.brachyexp.CPD-1244_CPD-1244, rxn29403
D-Glucosyl-D-mannose [outside] <=> D-Glucosyl-D-mannose [inside]
  TRANS-RXNAVI-26433.ce.brachyexp.CPD-221_CPD-221, rxn29404
alpha-D-Lyxose [outside] <=> alpha-D-Lyxose [inside]
  TRANS-RXNAVI-26433.ce.brachyexp.CPD-227_CPD-227, rxn29405
D-Lyxitol [outside] <=> D-Lyxitol [inside]
  TRANS-RXNAVI-26433.ce.brachyexp.CPD-355_CPD-355, rxn29406
Lactulose [outside] <=> Lactulose [inside]
  TRANS-RXNAVI-26433.ce.brachyexp.CPD-3561_CPD-3561, rxn29407
D-Iditol [outside] <=> D-Iditol [inside]
  TRANS-RXNAVI-26433.ce.brachyexp.CPD-357_CPD-357, rxn29408
N-Acetyl-D-chondrosamine [outside] <=> N-Acetyl-D-chondrosamine [inside]
  TRANS-RXNAVI-26433.ce.brachyexp.CPD-3604_CPD-3604, rxn29409; BiGG ACGALtex; also called N-acetyl-D-galactosamine transport via diffusion; obsolete duplicate of rxn08037
Gentiobiose [outside] <=> Gentiobiose [inside]
  TRANS-RXNAVI-26433.ce.brachyexp.CPD-3605_CPD-3605, rxn29410
L-Glucose [outside] <=> L-Glucose [inside]
  TRANS-RXNAVI-26433.ce.brachyexp.CPD-3607_CPD-3607, rxn29411
Maltose [outside] <=> Maltose [inside]
  TRANS-RXNAVI-26433.ce.brachyexp.CPD-3609_CPD-3609, rxn29412; MetaCyc RXN-14351, RXN0-1741, TRANS-RXN-239, TRANS-RXN0-575; BiGG MALTtexi; Rhea 29731, 29732, 29733, 29734, 33171, 33172; also called RXN0-1741.ce; TRANS-RXN4LZ-4.cd; maltoseMaltotriose transport via diffusion irreversible; obsolete duplicate of rxn08874, rxn28586, rxn29235, rxn33187, rxn33191
D-Mannosamine [outside] <=> D-Mannosamine [inside]
  TRANS-RXNAVI-26433.ce.brachyexp.CPD-3683_CPD-3683, rxn29413
Betadex [outside] <=> Betadex [inside]
  TRANS-RXNAVI-26433.ce.brachyexp.CPD-3781_CPD-3781, rxn29414
a-cyclodextrin [outside] <=> a-cyclodextrin [inside]
  TRANS-RXNAVI-26433.ce.brachyexp.CPD-3782_CPD-3782, rxn29415
cyclooctaamylose [outside] <=> cyclooctaamylose [inside]
  TRANS-RXNAVI-26433.ce.brachyexp.CPD-3783_CPD-3783, rxn29416
3-O-b-D-galactopyranosyl-D-arabinose [outside] <=> 3-O-b-D-galactopyranosyl-D-arabinose [inside]
  TRANS-RXNAVI-26433.ce.brachyexp.CPD-3785_CPD-3785, rxn29417
6-O-alpha-D-galactopyranosyl-D-gluconic acid [outside] <=> 6-O-alpha-D-galactopyranosyl-D-gluconic acid [inside]
  TRANS-RXNAVI-26433.ce.brachyexp.CPD-3801_CPD-3801, rxn29418
Sucralose [outside] <=> Sucralose [inside]
  TRANS-RXNAVI-26433.ce.brachyexp.CPD-5582_CPD-5582, rxn29419
2-Deoxy-D-galactose [outside] <=> 2-Deoxy-D-galactose [inside]
  TRANS-RXNAVI-26433.ce.brachyexp.CPD-5861_CPD-5861, rxn29420
L-ribose [outside] <=> L-ribose [inside]
  TRANS-RXNAVI-26433.ce.brachyexp.CPD-6001_CPD-6001, rxn29421
1-O-beta-D-glucopyranosyl-D-mannitol [outside] <=> 1-O-beta-D-glucopyranosyl-D-mannitol [inside]
  TRANS-RXNAVI-26433.ce.brachyexp.CPD-6021_CPD-6021, rxn29422
Amylopectin [outside] <=> Amylopectin [inside]
  TRANS-RXNAVI-26433.ce.brachyexp.CPD-7043_CPD-7043, rxn29423
O-alpha-D-galactopyranosyl-(1->6)-O-alpha-D-galactopyranosyl-(1->2)-4-O-methyl-chiro-inositol [outside] <=> O-alpha-D-galactopyranosyl-(1->6)-O-alpha-D-galactopyranosyl-(1->2)-4-O-methyl-chiro-inositol [inside]
  TRANS-RXNAVI-26433.ce.brachyexp.CPD-8049_CPD-8049, rxn29424
Verbascose [outside] <=> Verbascose [inside]
  TRANS-RXNAVI-26433.ce.brachyexp.CPD-8065_CPD-8065, rxn29425
Ajugose [outside] <=> Ajugose [inside]
  TRANS-RXNAVI-26433.ce.brachyexp.CPD-8066_CPD-8066, rxn29426
Manninotriose [outside] <=> Manninotriose [inside]
  TRANS-RXNAVI-26433.ce.brachyexp.CPD-8249_CPD-8249, rxn29427
O-alpha-D-galactopyranosyl-(1->6)-O-alpha-D-galactopyranosyl-(1->2)-1D-chiro-inositol [outside] <=> O-alpha-D-galactopyranosyl-(1->6)-O-alpha-D-galactopyranosyl-(1->2)-1D-chiro-inositol [inside]
  TRANS-RXNAVI-26433.ce.brachyexp.CPD-8254_CPD-8254, rxn29428
fagopyritol B3 [outside] <=> fagopyritol B3 [inside]
  TRANS-RXNAVI-26433.ce.brachyexp.CPD-8255_CPD-8255, rxn29429
O-alpha-D-galactopyranosyl-(1->6)-O-alpha-D-galactopyranosyl-(1->3)-1D-chiro-inositol [outside] <=> O-alpha-D-galactopyranosyl-(1->6)-O-alpha-D-galactopyranosyl-(1->3)-1D-chiro-inositol [inside]
  TRANS-RXNAVI-26433.ce.brachyexp.CPD-8256_CPD-8256, rxn29430
O-alpha-D-galactopyranosyl-(1->6)-O-alpha-D-galactopyranosyl-(1->6)-O-alpha-D-galactopyranosyl-(1->3)-1D-chiro-inositol [outside] <=> O-alpha-D-galactopyranosyl-(1->6)-O-alpha-D-galactopyranosyl-(1->6)-O-alpha-D-galactopyranosyl-(1->3)-1D-chiro-inositol [inside]
  TRANS-RXNAVI-26433.ce.brachyexp.CPD-8258_CPD-8258, rxn29431
3,6-anhydrogalactofuranose [outside] <=> 3,6-anhydrogalactofuranose [inside]
  TRANS-RXNAVI-26433.ce.brachyexp.CPD-8938_CPD-8938, rxn29432
agarotetraose [outside] <=> agarotetraose [inside]
  TRANS-RXNAVI-26433.ce.brachyexp.CPD-8939_CPD-8939, rxn29433
beta-D-apiofuranosyl-(1->6)-D-glucose [outside] <=> beta-D-apiofuranosyl-(1->6)-D-glucose [inside]
  TRANS-RXNAVI-26433.ce.brachyexp.CPD-9004_CPD-9004, rxn29434
L-sorbosone 1,4-lactone [outside] <=> L-sorbosone 1,4-lactone [inside]
  TRANS-RXNAVI-26433.ce.brachyexp.CPD-9055_CPD-9055, rxn29435
L-sorbosone 2,6-lactone [outside] <=> L-sorbosone 2,6-lactone [inside]
  TRANS-RXNAVI-26433.ce.brachyexp.CPD-9056_CPD-9056, rxn29436
D-perosamine [outside] <=> D-perosamine [inside]
  TRANS-RXNAVI-26433.ce.brachyexp.CPD-9386_CPD-9386, rxn29437
Colitose [outside] <=> Colitose [inside]
  TRANS-RXNAVI-26433.ce.brachyexp.CPD-9388_CPD-9388, rxn29438
Abequose [outside] <=> Abequose [inside]
  TRANS-RXNAVI-26433.ce.brachyexp.CPD-9394_CPD-9394, rxn29439
tyvelose [outside] <=> tyvelose [inside]
  TRANS-RXNAVI-26433.ce.brachyexp.CPD-9395_CPD-9395, rxn29440
3,6-dideoxy-L-arabino-hexose [outside] <=> 3,6-dideoxy-L-arabino-hexose [inside]
  TRANS-RXNAVI-26433.ce.brachyexp.CPD-9396_CPD-9396, rxn29441
(3,6-dideoxy-4-C-(1-hydroxyethyl)-D-xylo-hexose [outside] <=> (3,6-dideoxy-4-C-(1-hydroxyethyl)-D-xylo-hexose [inside]
  TRANS-RXNAVI-26433.ce.brachyexp.CPD-9397_CPD-9397, rxn29442
yersiniose B [outside] <=> yersiniose B [inside]
  TRANS-RXNAVI-26433.ce.brachyexp.CPD-9398_CPD-9398, rxn29443
3,6-dideoxy-D-ribo-hexose [outside] <=> 3,6-dideoxy-D-ribo-hexose [inside]
  TRANS-RXNAVI-26433.ce.brachyexp.CPD-9399_CPD-9399, rxn29444
alpha-D-Galp2,6S2-(1->3)-beta-D-Galp2S-(1->4)-alpha-D-Galp2,6S2-(1->3)-D-Galp2S [outside] <=> alpha-D-Galp2,6S2-(1->3)-beta-D-Galp2S-(1->4)-alpha-D-Galp2,6S2-(1->3)-D-Galp2S [inside]
  TRANS-RXNAVI-26433.ce.brachyexp.CPD-9439_CPD-9439, rxn29445
1,5-Anhydro-D-mannitol [outside] <=> 1,5-Anhydro-D-mannitol [inside]
  TRANS-RXNAVI-26433.ce.brachyexp.CPD-9446_CPD-9446, rxn29446
6,6-kestotetraose [outside] <=> 6,6-kestotetraose [inside]
  TRANS-RXNAVI-26433.ce.brachyexp.CPD-9550_CPD-9550, rxn29447
Glcp-alpha-octyl [outside] <=> Glcp-alpha-octyl [inside]
  TRANS-RXNAVI-26433.ce.brachyexp.CPD0-1048_CPD0-1048, rxn29448
Galf-beta-1,6-Glcp-alpha-octyl [outside] <=> Galf-beta-1,6-Glcp-alpha-octyl [inside]
  TRANS-RXNAVI-26433.ce.brachyexp.CPD0-1049_CPD0-1049, rxn29449
Manp-alpha-octyl [outside] <=> Manp-alpha-octyl [inside]
  TRANS-RXNAVI-26433.ce.brachyexp.CPD0-1050_CPD0-1050, rxn29450
Galp-alpha-octyl [outside] <=> Galp-alpha-octyl [inside]
  TRANS-RXNAVI-26433.ce.brachyexp.CPD0-1051_CPD0-1051, rxn29451
GlcNAcp-alpha-octyl [outside] <=> GlcNAcp-alpha-octyl [inside]
  TRANS-RXNAVI-26433.ce.brachyexp.CPD0-1052_CPD0-1052, rxn29452
beta-L-fucopyranose [outside] <=> beta-L-fucopyranose [inside]
  TRANS-RXNAVI-26433.ce.brachyexp.CPD0-1107_CPD0-1107, rxn29453
beta-L-Rhamnose [outside] <=> beta-L-Rhamnose [inside]
  TRANS-RXNAVI-26433.ce.brachyexp.CPD0-1112_CPD0-1112, rxn29454
L-rhamnitol [outside] <=> L-rhamnitol [inside]
  TRANS-RXNAVI-26433.ce.brachyexp.CPD0-1114_CPD0-1114, rxn29455
Celloheptaose [outside] <=> Celloheptaose [inside]
  TRANS-RXNAVI-26433.ce.brachyexp.CPD0-1133_CPD0-1133, rxn29456
tetraacyldisaccharide-4-phosphate [outside] <=> tetraacyldisaccharide-4-phosphate [inside]
  TRANS-RXNAVI-26433.ce.brachyexp.CPD0-1280_CPD0-1280, rxn29457
beta-D-galactopyranoside, 1-methylethyl [outside] <=> beta-D-galactopyranoside, 1-methylethyl [inside]
  TRANS-RXNAVI-26433.ce.brachyexp.CPD0-1293_CPD0-1293, rxn29458
2-deoxy-2-fluoro-beta-D-galactopyranosyl fluoride [outside] <=> 2-deoxy-2-fluoro-beta-D-galactopyranosyl fluoride [inside]
  TRANS-RXNAVI-26433.ce.brachyexp.CPD0-1297_CPD0-1297, rxn29459
2-aminogalactopyranose [outside] <=> 2-aminogalactopyranose [inside]
  TRANS-RXNAVI-26433.ce.brachyexp.CPD0-1299_CPD0-1299, rxn29460
1,5-anhydro-2-deoxy-D-lyxo-hex-1-enitol [outside] <=> 1,5-anhydro-2-deoxy-D-lyxo-hex-1-enitol [inside]
  TRANS-RXNAVI-26433.ce.brachyexp.CPD0-1300_CPD0-1300, rxn29461
L-Gulose [outside] <=> L-Gulose [inside]
  TRANS-RXNAVI-26433.ce.brachyexp.CPD4FS-6_CPD4FS-6, rxn29462
D-Erythrulose [outside] <=> D-Erythrulose [inside]
  TRANS-RXNAVI-26433.ce.brachyexp.D-ERYTHRULOSE_D-ERYTHRULOSE, rxn29463
alpha-D-talose [outside] <=> alpha-D-talose [inside]
  TRANS-RXNAVI-26433.ce.brachyexp.D-TALOSE_D-TALOSE, rxn29464
Phycite [outside] <=> Phycite [inside]
  TRANS-RXNAVI-26433.ce.brachyexp.ERYTHRITOL_ERYTHRITOL, rxn29465
D-Erythrose [outside] <=> D-Erythrose [inside]
  TRANS-RXNAVI-26433.ce.brachyexp.ERYTHROSE_ERYTHROSE, rxn29466
L-Erythrulose [outside] <=> L-Erythrulose [inside]
  TRANS-RXNAVI-26433.ce.brachyexp.ERYTHRULOSE_ERYTHRULOSE, rxn29467
Dulcose [outside] <=> Dulcose [inside]
  TRANS-RXNAVI-26433.ce.brachyexp.GALACTITOL_GALACTITOL, rxn29468; BiGG GALTtex; Rhea 33143, 33144, 33145, 33146; also called Galactitol transport via diffusion; obsolete duplicate of rxn08587
D-Chondrosamine [outside] <=> D-Chondrosamine [inside]
  TRANS-RXNAVI-26433.ce.brachyexp.GALACTOSAMINE_GALACTOSAMINE, rxn29469
D-Gulose [outside] <=> D-Gulose [inside]
  TRANS-RXNAVI-26433.ce.brachyexp.GULOSE_GULOSE, rxn29470
D-Idose [outside] <=> D-Idose [inside]
  TRANS-RXNAVI-26433.ce.brachyexp.IDOSE_IDOSE, rxn29471
iduronate [outside] <=> iduronate [inside]
  TRANS-RXNAVI-26433.ce.brachyexp.IDURONATE_IDURONATE, rxn29472
kdo2-lipid a [outside] <=> kdo2-lipid a [inside]
  TRANS-RXNAVI-26433.ce.brachyexp.KDO2-LIPID-A_KDO2-LIPID-A, rxn29473; BiGG LIPAtex; also called lipid A transport via vector; obsolete duplicate of rxn08791
L-Fuculose [outside] <=> L-Fuculose [inside]
  TRANS-RXNAVI-26433.ce.brachyexp.L-FUCULOSE_L-FUCULOSE, rxn29474
beta-L-lyxopyranose [outside] <=> beta-L-lyxopyranose [inside]
  TRANS-RXNAVI-26433.ce.brachyexp.L-LYXOSE_L-LYXOSE, rxn29475
L-Ribulose [outside] <=> L-Ribulose [inside]
  TRANS-RXNAVI-26433.ce.brachyexp.L-RIBULOSE_L-RIBULOSE, rxn29476
L-Sorbosone [outside] <=> L-Sorbosone [inside]
  TRANS-RXNAVI-26433.ce.brachyexp.L-SORBOSONE_L-SORBOSONE, rxn29477
C11476 [outside] <=> C11476 [inside]
  TRANS-RXNAVI-26433.ce.brachyexp.L-XYLOSE_L-XYLOSE, rxn29478
L-Lyxulose [outside] <=> L-Lyxulose [inside]
  TRANS-RXNAVI-26433.ce.brachyexp.L-XYLULOSE_L-XYLULOSE, rxn29479; BiGG XYLUtex; also called L-xylulose transport via diffusion; obsolete duplicate of rxn09387, rxn32482
linear alpha-glucan [outside] <=> linear alpha-glucan [inside]
  TRANS-RXNAVI-26433.ce.brachyexp.LINEAR-ALPHA-GLUCAN_LINEAR-ALPHA-GLUCAN, rxn29480
D-Lyxose [outside] <=> D-Lyxose [inside]
  TRANS-RXNAVI-26433.ce.brachyexp.LYXOSE_LYXOSE, rxn29481
N-acetyl-beta-D-mannosamine [outside] <=> N-acetyl-beta-D-mannosamine [inside]
  TRANS-RXNAVI-26433.ce.brachyexp.N-ACETYL-D-MANNOSAMINE_N-ACETYL-D-MANNOSAMINE, rxn29482
N-Acetylmuramate [outside] <=> N-Acetylmuramate [inside]
  TRANS-RXNAVI-26433.ce.brachyexp.NACMUR_NACMUR, rxn29483; BiGG ACMUMtex; also called N-acetylmuramate transport via diffusion; obsolete duplicate of rxn08049
D-Psicose [outside] <=> D-Psicose [inside]
  TRANS-RXNAVI-26433.ce.brachyexp.PSICOSE_PSICOSE, rxn29484
alpha-L-Rhamnose [outside] <=> alpha-L-Rhamnose [inside]
  TRANS-RXNAVI-26433.ce.brachyexp.RHAMNOSE_RHAMNOSE, rxn29485
L-Rhamnulose [outside] <=> L-Rhamnulose [inside]
  TRANS-RXNAVI-26433.ce.brachyexp.RHAMNULOSE_RHAMNULOSE, rxn29486
Ribitol [outside] <=> Ribitol [inside]
  TRANS-RXNAVI-26433.ce.brachyexp.RIBITOL_RIBITOL, rxn29487
D-erythro-pentulose [outside] <=> D-erythro-pentulose [inside]
  TRANS-RXNAVI-26433.ce.brachyexp.RIBULOSE_RIBULOSE, rxn29488
Volemulose [outside] <=> Volemulose [inside]
  TRANS-RXNAVI-26433.ce.brachyexp.SEDOHEPTULOSE_SEDOHEPTULOSE, rxn29489
D-Tagatose [outside] <=> D-Tagatose [inside]
  TRANS-RXNAVI-26433.ce.brachyexp.TAGATOSE_TAGATOSE, rxn29490
butane, 2,3,4-trihydroxy-, (R*,S*)- [outside] <=> butane, 2,3,4-trihydroxy-, (R*,S*)- [inside]
  TRANS-RXNAVI-26433.ce.brachyexp.THREOSE_THREOSE, rxn29491
H+ [inside] + Antibiotics [outside] <=> H+ [outside] + Antibiotics [inside]
  TRANS-RXNAVI-26444.ce, rxn29492
H+ [outside] + an alcohol group [outside] <=> H+ [inside] + an alcohol group [inside]
  TRANS-RXNAVI-26449.ce, rxn29495
H2O [inside] + ATP [inside] + H+ [outside] <=> ADP [inside] + Phosphate [inside] + 2 H+ [inside]
  TRANS-RXNAVI-26452.ce, rxn29496; dG'0 -6.2 +/- 0.0 kcal/mol (openTECR)
Groups [outside] <=> Groups [inside]
  TRANS-RXNAVI-26455.ce, rxn29497
Ca2+ [outside] <=> Ca2+ [inside]
  TRANS-RXNBWI-115627.ce, rxn29529; MetaCyc TRANS-RXN-144, TRANS-RXN0-497; BiGG CA2tex; Rhea 29671, 29672, 29673, 29674; also called TRANS-RXN0-497.cp; calcium (Ca+2) transport via diffusion; obsolete duplicate of rxn08186, rxn29058
H2O [inside] + ATP [inside] + an alcohol group [outside] => ADP [inside] + Phosphate [inside] + H+ [inside] + an alcohol group [inside]
  TRANS-RXNAVI-26482.ce, rxn29530; dG'0 -6.3 +/- 0.1 kcal/mol (eQuilibrator)
Cu [outside] <=> Cu [inside]
  TRANS-RXNAVI-26497.ce, rxn29531
H+ [outside] + Sugar [outside] <=> H+ [inside] + Sugar [inside]
  TRANS-RXNAVI-26524.ce, rxn29532
H+ [outside] + Deoxynojirimycin [outside] <=> H+ [inside] + Deoxynojirimycin [inside]
  TRANS-RXNAVI-26524.ce.brachyexp.1-DEOXYNOJIRIMYCIN_1-DEOXYNOJIRIMYCIN, rxn29533
H+ [outside] + 1-deoxyxylonojirimycin [outside] <=> H+ [inside] + 1-deoxyxylonojirimycin [inside]
  TRANS-RXNAVI-26524.ce.brachyexp.1-DEOXYXYLONOJIRIMYCIN_1-DEOXYXYLONOJIRIMYCIN, rxn29534
H+ [outside] + 1F-beta-D-Fructosylsucrose [outside] <=> H+ [inside] + 1F-beta-D-Fructosylsucrose [inside]
  TRANS-RXNAVI-26524.ce.brachyexp.1-KESTOTRIOSE_1-KESTOTRIOSE, rxn29535
H+ [outside] + 4-amino-4-deoxy-L-arabinose [outside] <=> H+ [inside] + 4-amino-4-deoxy-L-arabinose [inside]
  TRANS-RXNAVI-26524.ce.brachyexp.4-AMINO-4-DEOXY-L-ARABINOSE_4-AMINO-4-DEOXY-L-ARABINOSE, rxn29536
H+ [outside] + Levan n [outside] <=> H+ [inside] + Levan n [inside]
  TRANS-RXNAVI-26524.ce.brachyexp.6-KESTOSE_6-KESTOSE, rxn29537
H+ [outside] + 6G-kestotriose [outside] <=> H+ [inside] + 6G-kestotriose [inside]
  TRANS-RXNAVI-26524.ce.brachyexp.6G-KESTOTETRAOSE_6G-KESTOTETRAOSE, rxn29538
H+ [outside] + allolactose [outside] <=> H+ [inside] + allolactose [inside]
  TRANS-RXNAVI-26524.ce.brachyexp.ALLOLACTOSE_ALLOLACTOSE, rxn29539
H+ [outside] + alpha-D-Galactose [outside] <=> H+ [inside] + alpha-D-Galactose [inside]
  TRANS-RXNAVI-26524.ce.brachyexp.ALPHA-D-GALACTOSE_ALPHA-D-GALACTOSE, rxn29540
H+ [outside] + alpha-D-Glucose [outside] <=> H+ [inside] + alpha-D-Glucose [inside]
  TRANS-RXNBWI-115575.ce.maizeexp.ALPHA-GLUCOSE_ALPHA-GLUCOSE, rxn29541
H+ [outside] + alpha-Maltose [outside] <=> H+ [inside] + alpha-Maltose [inside]
  TRANS-RXNAVI-26524.ce.brachyexp.ALPHA-MALTOSE_ALPHA-MALTOSE, rxn29542
H+ [outside] + D-Altrose [outside] <=> H+ [inside] + D-Altrose [inside]
  TRANS-RXNAVI-26524.ce.brachyexp.ALTROSE_ALTROSE, rxn29543
H+ [outside] + D-Apiose [outside] <=> H+ [inside] + D-Apiose [inside]
  TRANS-RXNAVI-26524.ce.brachyexp.APIOSE_APIOSE, rxn29544
H+ [outside] + alpha-L-arabinopyranose [outside] <=> H+ [inside] + alpha-L-arabinopyranose [inside]
  TRANS-RXNAVI-26524.ce.brachyexp.ARABINOSE_ARABINOSE, rxn29545; also called TRANS-RXN-10.cp; obsolete duplicate of rxn29024
H+ [outside] + beta-D-Fructose [outside] <=> H+ [inside] + beta-D-Fructose [inside]
  TRANS-RXNAVI-26524.ce.brachyexp.BETA-D-FRUCTOSE_BETA-D-FRUCTOSE, rxn29546
H+ [outside] + beta-L-arabinopyranose [outside] <=> H+ [inside] + beta-L-arabinopyranose [inside]
  TRANS-RXNAVI-26524.ce.brachyexp.BETA-L-ARABINOSE_BETA-L-ARABINOSE, rxn29547
H+ [outside] + 1,6-kestotetraose [outside] <=> H+ [inside] + 1,6-kestotetraose [inside]
  TRANS-RXNAVI-26524.ce.brachyexp.BIFURCOSE_BIFURCOSE, rxn29548
H+ [outside] + beta-Cellobiose [outside] <=> H+ [inside] + beta-Cellobiose [inside]
  TRANS-RXNAVI-26524.ce.brachyexp.CELLOBIOSE_CELLOBIOSE, rxn29549
H+ [outside] + Cellotriose [outside] <=> H+ [inside] + Cellotriose [inside]
  TRANS-RXNAVI-26524.ce.brachyexp.CELLOTRIOSE_CELLOTRIOSE, rxn29550
H+ [outside] + Chitobiose [outside] <=> H+ [inside] + Chitobiose [inside]
  TRANS-RXNAVI-26524.ce.brachyexp.CHITOBIOSE_CHITOBIOSE, rxn29551
H+ [outside] + Kanosamine [outside] <=> H+ [inside] + Kanosamine [inside]
  TRANS-RXNAVI-26524.ce.brachyexp.CPD-10224_CPD-10224, rxn29552
H+ [outside] + xylogalacturonan [outside] <=> H+ [inside] + xylogalacturonan [inside]
  TRANS-RXNAVI-26524.ce.brachyexp.CPD-10235_CPD-10235, rxn29553
H+ [outside] + (1,6)-beta-galactobiose [outside] <=> H+ [inside] + (1,6)-beta-galactobiose [inside]
  TRANS-RXNAVI-26524.ce.brachyexp.CPD-10299_CPD-10299, rxn29554
H+ [outside] + trigalacturonate [outside] <=> H+ [inside] + trigalacturonate [inside]
  TRANS-RXNAVI-26524.ce.brachyexp.CPD-10309_CPD-10309, rxn29555
H+ [outside] + UDP-2,3-diacetamido-2,3-dideoxy-alpha-D-glucuronate [outside] <=> H+ [inside] + UDP-2,3-diacetamido-2,3-dideoxy-alpha-D-glucuronate [inside]
  TRANS-RXNAVI-26524.ce.brachyexp.CPD-10313_CPD-10313, rxn29556
H+ [outside] + UDP-2,3-diacetamido-2,3-dideoxy-alpha-D-mannuronate [outside] <=> H+ [inside] + UDP-2,3-diacetamido-2,3-dideoxy-alpha-D-mannuronate [inside]
  TRANS-RXNAVI-26524.ce.brachyexp.CPD-10314_CPD-10314, rxn29557
H+ [outside] + alpha-L-fucopyranose [outside] <=> H+ [inside] + alpha-L-fucopyranose [inside]
  TRANS-RXNAVI-26524.ce.brachyexp.CPD-10329_CPD-10329, rxn29558
H+ [outside] + alpha-D-Aldosyl beta-D-fructoside [outside] <=> H+ [inside] + alpha-D-Aldosyl beta-D-fructoside [inside]
  TRANS-RXNAVI-26524.ce.brachyexp.CPD-10463_CPD-10463, rxn29559
H+ [outside] + Quinovose [outside] <=> H+ [inside] + Quinovose [inside]
  TRANS-RXNAVI-26524.ce.brachyexp.CPD-10543_CPD-10543, rxn29560
H+ [outside] + alpha-D-Gal-(1->3)-alpha-D-Gal-(1->2)-beta-D-Fru [outside] <=> H+ [inside] + alpha-D-Gal-(1->3)-alpha-D-Gal-(1->2)-beta-D-Fru [inside]
  TRANS-RXNAVI-26524.ce.brachyexp.CPD-10682_CPD-10682, rxn29561
H+ [outside] + Mannosylfructose 6-phosphate [outside] <=> H+ [inside] + Mannosylfructose 6-phosphate [inside]
  TRANS-RXNAVI-26524.ce.brachyexp.CPD-10683_CPD-10683, rxn29562
H+ [outside] + Mannosylfructose [outside] <=> H+ [inside] + Mannosylfructose [inside]
  TRANS-RXNAVI-26524.ce.brachyexp.CPD-10684_CPD-10684, rxn29563
H+ [outside] + alpha-D-fructofuranose [outside] <=> H+ [inside] + alpha-D-fructofuranose [inside]
  TRANS-RXNAVI-26524.ce.brachyexp.CPD-10723_CPD-10723, rxn29564
H+ [outside] + Fructose(pyranose) [outside] <=> H+ [inside] + Fructose(pyranose) [inside]
  TRANS-RXNAVI-26524.ce.brachyexp.CPD-10725_CPD-10725, rxn29565
H+ [outside] + beta-D-fructopyranose [outside] <=> H+ [inside] + beta-D-fructopyranose [inside]
  TRANS-RXNAVI-26524.ce.brachyexp.CPD-10726_CPD-10726, rxn29566
H+ [outside] + alpha-L-fructopyranose [outside] <=> H+ [inside] + alpha-L-fructopyranose [inside]
  TRANS-RXNAVI-26524.ce.brachyexp.CPD-10727_CPD-10727, rxn29567
H+ [outside] + beta-L-fructopyranose [outside] <=> H+ [inside] + beta-L-fructopyranose [inside]
  TRANS-RXNAVI-26524.ce.brachyexp.CPD-10728_CPD-10728, rxn29568
H+ [outside] + alpha-L-fructofuranose [outside] <=> H+ [inside] + alpha-L-fructofuranose [inside]
  TRANS-RXNAVI-26524.ce.brachyexp.CPD-10729_CPD-10729, rxn29569
H+ [outside] + beta-L-fructofuranose [outside] <=> H+ [inside] + beta-L-fructofuranose [inside]
  TRANS-RXNAVI-26524.ce.brachyexp.CPD-10730_CPD-10730, rxn29570
H+ [outside] + Neuraminic acid [outside] <=> H+ [inside] + Neuraminic acid [inside]
  TRANS-RXNAVI-26524.ce.brachyexp.CPD-10760_CPD-10760, rxn29571
H+ [outside] + beta-D-Galactosyl-(1->4)-L-rhamnose [outside] <=> H+ [inside] + beta-D-Galactosyl-(1->4)-L-rhamnose [inside]
  TRANS-RXNAVI-26524.ce.brachyexp.CPD-11607_CPD-11607, rxn29572
H+ [outside] + beta-L-mannose [outside] <=> H+ [inside] + beta-L-mannose [inside]
  TRANS-RXNAVI-26524.ce.brachyexp.CPD-11611_CPD-11611, rxn29573
H+ [outside] + alpha-L-mannose [outside] <=> H+ [inside] + alpha-L-mannose [inside]
  TRANS-RXNAVI-26524.ce.brachyexp.CPD-11613_CPD-11613, rxn29574
H+ [outside] + Brachiose [outside] <=> H+ [inside] + Brachiose [inside]
  TRANS-RXNAVI-26524.ce.brachyexp.CPD-1243_CPD-1243, rxn29575
H+ [outside] + maltose-6-phosphate [outside] <=> H+ [inside] + maltose-6-phosphate [inside]
  TRANS-RXNAVI-26524.ce.brachyexp.CPD-1244_CPD-1244, rxn29576
H+ [outside] + D-Glucosyl-D-mannose [outside] <=> H+ [inside] + D-Glucosyl-D-mannose [inside]
  TRANS-RXNAVI-26524.ce.brachyexp.CPD-221_CPD-221, rxn29577
H+ [outside] + alpha-D-Lyxose [outside] <=> H+ [inside] + alpha-D-Lyxose [inside]
  TRANS-RXNAVI-26524.ce.brachyexp.CPD-227_CPD-227, rxn29578
H+ [outside] + 6G,6-kestotetraose [outside] <=> H+ [inside] + 6G,6-kestotetraose [inside]
  TRANS-RXNAVI-26524.ce.brachyexp.CPD-2281_CPD-2281, rxn29579
H+ [outside] + D-Iditol [outside] <=> H+ [inside] + D-Iditol [inside]
  TRANS-RXNAVI-26524.ce.brachyexp.CPD-357_CPD-357, rxn29580
H+ [outside] + L-Glucose [outside] <=> H+ [inside] + L-Glucose [inside]
  TRANS-RXNAVI-26524.ce.brachyexp.CPD-3607_CPD-3607, rxn29581
H+ [outside] + L-Iditol [outside] <=> H+ [inside] + L-Iditol [inside]
  TRANS-RXNAVI-26524.ce.brachyexp.CPD-369_CPD-369, rxn29582
H+ [outside] + Betadex [outside] <=> H+ [inside] + Betadex [inside]
  TRANS-RXNAVI-26524.ce.brachyexp.CPD-3781_CPD-3781, rxn29583
H+ [outside] + a-cyclodextrin [outside] <=> H+ [inside] + a-cyclodextrin [inside]
  TRANS-RXNAVI-26524.ce.brachyexp.CPD-3782_CPD-3782, rxn29584
H+ [outside] + cyclooctaamylose [outside] <=> H+ [inside] + cyclooctaamylose [inside]
  TRANS-RXNAVI-26524.ce.brachyexp.CPD-3783_CPD-3783, rxn29585
H+ [outside] + 3-O-b-D-galactopyranosyl-D-arabinose [outside] <=> H+ [inside] + 3-O-b-D-galactopyranosyl-D-arabinose [inside]
  TRANS-RXNAVI-26524.ce.brachyexp.CPD-3785_CPD-3785, rxn29586; MetaCyc RXN0-7217; also called 3-O-beta-D-galactopyranosyl-D-arabinose:proton symport
H+ [outside] + 6-O-alpha-D-galactopyranosyl-D-gluconic acid [outside] <=> H+ [inside] + 6-O-alpha-D-galactopyranosyl-D-gluconic acid [inside]
  TRANS-RXNAVI-26524.ce.brachyexp.CPD-3801_CPD-3801, rxn29587; MetaCyc RXN-17755; also called melibionate:proton symport
H+ [outside] + Sucralose [outside] <=> H+ [inside] + Sucralose [inside]
  TRANS-RXNAVI-26524.ce.brachyexp.CPD-5582_CPD-5582, rxn29588
H+ [outside] + 2-Deoxy-D-galactose [outside] <=> H+ [inside] + 2-Deoxy-D-galactose [inside]
  TRANS-RXNAVI-26524.ce.brachyexp.CPD-5861_CPD-5861, rxn29589
H+ [outside] + L-ribose [outside] <=> H+ [inside] + L-ribose [inside]
  TRANS-RXNAVI-26524.ce.brachyexp.CPD-6001_CPD-6001, rxn29590
H+ [outside] + 1-O-beta-D-glucopyranosyl-D-mannitol [outside] <=> H+ [inside] + 1-O-beta-D-glucopyranosyl-D-mannitol [inside]
  TRANS-RXNAVI-26524.ce.brachyexp.CPD-6021_CPD-6021, rxn29591
H+ [outside] + Amylopectin [outside] <=> H+ [inside] + Amylopectin [inside]
  TRANS-RXNAVI-26524.ce.brachyexp.CPD-7043_CPD-7043, rxn29592
H+ [outside] + O-alpha-D-galactopyranosyl-(1->6)-O-alpha-D-galactopyranosyl-(1->2)-4-O-methyl-chiro-inositol [outside] <=> H+ [inside] + O-alpha-D-galactopyranosyl-(1->6)-O-alpha-D-galactopyranosyl-(1->2)-4-O-methyl-chiro-inositol [inside]
  TRANS-RXNAVI-26524.ce.brachyexp.CPD-8049_CPD-8049, rxn29593
H+ [outside] + Verbascose [outside] <=> H+ [inside] + Verbascose [inside]
  TRANS-RXNAVI-26524.ce.brachyexp.CPD-8065_CPD-8065, rxn29594
H+ [outside] + Ajugose [outside] <=> H+ [inside] + Ajugose [inside]
  TRANS-RXNAVI-26524.ce.brachyexp.CPD-8066_CPD-8066, rxn29595
H+ [outside] + Manninotriose [outside] <=> H+ [inside] + Manninotriose [inside]
  TRANS-RXNAVI-26524.ce.brachyexp.CPD-8249_CPD-8249, rxn29596
H+ [outside] + O-alpha-D-galactopyranosyl-(1->6)-O-alpha-D-galactopyranosyl-(1->2)-1D-chiro-inositol [outside] <=> H+ [inside] + O-alpha-D-galactopyranosyl-(1->6)-O-alpha-D-galactopyranosyl-(1->2)-1D-chiro-inositol [inside]
  TRANS-RXNAVI-26524.ce.brachyexp.CPD-8254_CPD-8254, rxn29597
H+ [outside] + fagopyritol B3 [outside] <=> H+ [inside] + fagopyritol B3 [inside]
  TRANS-RXNAVI-26524.ce.brachyexp.CPD-8255_CPD-8255, rxn29598
H+ [outside] + O-alpha-D-galactopyranosyl-(1->6)-O-alpha-D-galactopyranosyl-(1->3)-1D-chiro-inositol [outside] <=> H+ [inside] + O-alpha-D-galactopyranosyl-(1->6)-O-alpha-D-galactopyranosyl-(1->3)-1D-chiro-inositol [inside]
  TRANS-RXNAVI-26524.ce.brachyexp.CPD-8256_CPD-8256, rxn29599
H+ [outside] + O-alpha-D-galactopyranosyl-(1->6)-O-alpha-D-galactopyranosyl-(1->6)-O-alpha-D-galactopyranosyl-(1->3)-1D-chiro-inositol [outside] <=> H+ [inside] + O-alpha-D-galactopyranosyl-(1->6)-O-alpha-D-galactopyranosyl-(1->6)-O-alpha-D-galactopyranosyl-(1->3)-1D-chiro-inositol [inside]
  TRANS-RXNAVI-26524.ce.brachyexp.CPD-8258_CPD-8258, rxn29600
H+ [outside] + 3,6-anhydrogalactofuranose [outside] <=> H+ [inside] + 3,6-anhydrogalactofuranose [inside]
  TRANS-RXNAVI-26524.ce.brachyexp.CPD-8938_CPD-8938, rxn29601
H+ [outside] + agarotetraose [outside] <=> H+ [inside] + agarotetraose [inside]
  TRANS-RXNAVI-26524.ce.brachyexp.CPD-8939_CPD-8939, rxn29602
H+ [outside] + beta-D-apiofuranosyl-(1->6)-D-glucose [outside] <=> H+ [inside] + beta-D-apiofuranosyl-(1->6)-D-glucose [inside]
  TRANS-RXNAVI-26524.ce.brachyexp.CPD-9004_CPD-9004, rxn29603
H+ [outside] + L-sorbosone 1,4-lactone [outside] <=> H+ [inside] + L-sorbosone 1,4-lactone [inside]
  TRANS-RXNAVI-26524.ce.brachyexp.CPD-9055_CPD-9055, rxn29604
H+ [outside] + L-sorbosone 2,6-lactone [outside] <=> H+ [inside] + L-sorbosone 2,6-lactone [inside]
  TRANS-RXNAVI-26524.ce.brachyexp.CPD-9056_CPD-9056, rxn29605
H+ [outside] + D-perosamine [outside] <=> H+ [inside] + D-perosamine [inside]
  TRANS-RXNAVI-26524.ce.brachyexp.CPD-9386_CPD-9386, rxn29606
H+ [outside] + Colitose [outside] <=> H+ [inside] + Colitose [inside]
  TRANS-RXNAVI-26524.ce.brachyexp.CPD-9388_CPD-9388, rxn29607
H+ [outside] + Abequose [outside] <=> H+ [inside] + Abequose [inside]
  TRANS-RXNAVI-26524.ce.brachyexp.CPD-9394_CPD-9394, rxn29608
H+ [outside] + tyvelose [outside] <=> H+ [inside] + tyvelose [inside]
  TRANS-RXNAVI-26524.ce.brachyexp.CPD-9395_CPD-9395, rxn29609
H+ [outside] + 3,6-dideoxy-L-arabino-hexose [outside] <=> H+ [inside] + 3,6-dideoxy-L-arabino-hexose [inside]
  TRANS-RXNAVI-26524.ce.brachyexp.CPD-9396_CPD-9396, rxn29610
H+ [outside] + (3,6-dideoxy-4-C-(1-hydroxyethyl)-D-xylo-hexose [outside] <=> H+ [inside] + (3,6-dideoxy-4-C-(1-hydroxyethyl)-D-xylo-hexose [inside]
  TRANS-RXNAVI-26524.ce.brachyexp.CPD-9397_CPD-9397, rxn29611
H+ [outside] + yersiniose B [outside] <=> H+ [inside] + yersiniose B [inside]
  TRANS-RXNAVI-26524.ce.brachyexp.CPD-9398_CPD-9398, rxn29612
H+ [outside] + 3,6-dideoxy-D-ribo-hexose [outside] <=> H+ [inside] + 3,6-dideoxy-D-ribo-hexose [inside]
  TRANS-RXNAVI-26524.ce.brachyexp.CPD-9399_CPD-9399, rxn29613
H+ [outside] + alpha-D-Galp2,6S2-(1->3)-beta-D-Galp2S-(1->4)-alpha-D-Galp2,6S2-(1->3)-D-Galp2S [outside] <=> H+ [inside] + alpha-D-Galp2,6S2-(1->3)-beta-D-Galp2S-(1->4)-alpha-D-Galp2,6S2-(1->3)-D-Galp2S [inside]
  TRANS-RXNAVI-26524.ce.brachyexp.CPD-9439_CPD-9439, rxn29614
H+ [outside] + 1,5-Anhydro-D-mannitol [outside] <=> H+ [inside] + 1,5-Anhydro-D-mannitol [inside]
  TRANS-RXNAVI-26524.ce.brachyexp.CPD-9446_CPD-9446, rxn29615
H+ [outside] + 6,6-kestotetraose [outside] <=> H+ [inside] + 6,6-kestotetraose [inside]
  TRANS-RXNAVI-26524.ce.brachyexp.CPD-9550_CPD-9550, rxn29616
H+ [outside] + Sorbose [outside] <=> H+ [inside] + Sorbose [inside]
  TRANS-RXNAVI-26524.ce.brachyexp.CPD-9570_CPD-9570, rxn29617
H+ [outside] + Glcp-alpha-octyl [outside] <=> H+ [inside] + Glcp-alpha-octyl [inside]
  TRANS-RXNAVI-26524.ce.brachyexp.CPD0-1048_CPD0-1048, rxn29618
H+ [outside] + Galf-beta-1,6-Glcp-alpha-octyl [outside] <=> H+ [inside] + Galf-beta-1,6-Glcp-alpha-octyl [inside]
  TRANS-RXNAVI-26524.ce.brachyexp.CPD0-1049_CPD0-1049, rxn29619
H+ [outside] + Manp-alpha-octyl [outside] <=> H+ [inside] + Manp-alpha-octyl [inside]
  TRANS-RXNAVI-26524.ce.brachyexp.CPD0-1050_CPD0-1050, rxn29620
H+ [outside] + Galp-alpha-octyl [outside] <=> H+ [inside] + Galp-alpha-octyl [inside]
  TRANS-RXNAVI-26524.ce.brachyexp.CPD0-1051_CPD0-1051, rxn29621
H+ [outside] + GlcNAcp-alpha-octyl [outside] <=> H+ [inside] + GlcNAcp-alpha-octyl [inside]
  TRANS-RXNAVI-26524.ce.brachyexp.CPD0-1052_CPD0-1052, rxn29622
H+ [outside] + beta-L-fucopyranose [outside] <=> H+ [inside] + beta-L-fucopyranose [inside]
  TRANS-RXNAVI-26524.ce.brachyexp.CPD0-1107_CPD0-1107, rxn29623
H+ [outside] + beta-D-Ribofuranose [outside] <=> H+ [inside] + beta-D-Ribofuranose [inside]
  TRANS-RXNAVI-26524.ce.brachyexp.CPD0-1108_CPD0-1108, rxn29624
H+ [outside] + Ribose [outside] <=> H+ [inside] + Ribose [inside]
  TRANS-RXNAVI-26524.ce.brachyexp.CPD0-1110_CPD0-1110, rxn29625
H+ [outside] + beta-L-Rhamnose [outside] <=> H+ [inside] + beta-L-Rhamnose [inside]
  TRANS-RXNAVI-26524.ce.brachyexp.CPD0-1112_CPD0-1112, rxn29626
H+ [outside] + L-rhamnitol [outside] <=> H+ [inside] + L-rhamnitol [inside]
  TRANS-RXNAVI-26524.ce.brachyexp.CPD0-1114_CPD0-1114, rxn29627